MNXR201234: reaction in the MetaNetX namespace

Reaction: sulfur (MNXM1107418) + 4-hydroxybutylnitrile (MNXM1374453) + sulfate (MNXM58) = (Z)-3-hydroxypropyl-N-(sulfonatooxy)methanimidothioate (MNXM1374452)
Mass and charge balanced.
Compounds:
- sulfur (MNXM1107418; chebi:26833), S, charge 0, SMILES S
- 4-hydroxybutylnitrile (MNXM1374453; chebi:183092), C4H7NO, charge 0, SMILES N#CCCCO
- sulfate (MNXM58; chebi:16189), O4S, charge -2, SMILES O=S(=O)([O-])[O-]
- (Z)-3-hydroxypropyl-N-(sulfonatooxy)methanimidothioate (MNXM1374452; chebi:183091), C4H7NO5S2, charge -2, SMILES O=S(=O)([O-])O/N=C(\[S-])CCCO

The same reaction in each source database:
- Rhea 69236: (Z)-3-hydroxypropyl-N-(sulfonatooxy)methanimidothioate = 4-hydroxybutylnitrile + sulfur + sulfate
